tetralin
Homo sapiens, Comparative Toxicogenomics Database, MeSH C095210

Tetralin analog results in decreased activity of protein:
- AR, ESR1, ESR2 (PMID 15737489)

Tetralin analog results in increased activity of protein:
- ESR1, ESR2 (PMID 15737489)
